RHEA:74211: L-threonyl-tRNA(Lys) + H2O = tRNA(Lys) + L-threonine

Left side:
- L-threonyl-tRNA(Lys): GENERIC:18344; reactive part 3'-(L-threonyl)adenylyl group (CHEBI:78534)
- H2O [water]: CHEBI:15377; formula H2O, charge 0; SMILES O
Right side:
- tRNA(Lys): GENERIC:9697; reactive part AMP 3'-end residue (CHEBI:78442)
- L-threonine [L-threonine zwitterion]: CHEBI:57926; formula C4H9NO3, charge 0; SMILES C[C@@H](O)[C@H]([NH3+])C(=O)[O-]
Reaction SMILES (left to right): *P(=O)([O-])OC[C@H]1O[C@@H](N2C=NC3=C2N=CN=C3N)[C@H](O)[C@@H]1OC(=O)[C@@H](N)[C@@H](C)O.[H]O[H]>>*P(=O)([O-])OC[C@H]1O[C@@H](N2C=NC3=C(N)N=CN=C32)[C@H](O)[C@@H]1O.C[C@@H](O)[C@H]([NH3+])C(=O)[O-]
Status: approved, chemically balanced.

Enzymes curated in Swiss-Prot (2 proteins, 2 organisms):
- Escherichia coli (strain K12): proXp-y, Multifunctional Ser/Thr-tRNA deacylase ProXp-y (P64483; physiological direction left-to-right; experimental; PMID:25918376)
- Escherichia coli O157:H7: proXp-y, Multifunctional Ser/Thr-tRNA deacylase ProXp-y (P64484; physiological direction left-to-right; by similarity)

Literature: PMID:25918376
